a [methyl-Co(III) quaternary-amine-specific corrinoid protein] (cpd48828) in ModelSEED biochemistry

formula C55H83CoN14O9R2, charge 2; SMILES *[NH2+][C@@H](Cc1c[nH]c[n+]1[Co-3]123([CH3])[N]4C5=C(C)C6=[N+]1C(=CC1=[N+]2C(=C(C)C2=[N+]3[C@@](C)([C@H]4[C@H](CC(N)=O)[C@@]5(C)CCC(=O)NC[C@@H](C)O)[C@@](C)(CC(N)=O)[C@@H]2CCC(N)=O)[C@@](C)(CC(N)=O)[C@@H]1CCC(N)=O)C(C)(C)[C@@H]6CCC(N)=O)C(*)=O

Synonyms: a methylated MtqC protein; a methylated [proline betaine-specific corrinoid protein]

MetaCyc Methylated-MtpC-Proteins

Formed in:
- H+ + Carnitine + a [Co(I) quaternary-amine-specific corrinoid protein] <=> (3R)-4-(dimethylamino)-3-hydroxybutanoate + a [methyl-Co(III) quaternary-amine-specific corrinoid protein] (rxn58047)
- H+ + Stachydrine + a [Co(I) quaternary-amine-specific corrinoid protein] <=> monomethyl proline + a [methyl-Co(III) quaternary-amine-specific corrinoid protein] (rxn58094)
Consumed in:
- THF-GLU-N + a [methyl-Co(III) quaternary-amine-specific corrinoid protein] <=> H+ + a [Co(I) quaternary-amine-specific corrinoid protein] (rxn57477)